The SIRT3, SDH, and GPR91 signaling pathway in HSCs and hepatocytes
Sirtuin 3 (SIRT3) Regulates α-Smooth Muscle Actin (α-SMA) Production through the Succinate Dehydrogenase-G Protein-coupled Receptor 91 (GPR91) Pathway in Hepatic Stellate Cells. Ying Hui Li, et al. J Biol Chem. 2016 May 6;291(19):10277-10292. PMC4858976, F12

The SIRT3, SDH, and GPR91 signaling pathway in HSCs and hepatocytes. Each solid line and arrow denotes a step in an activating pathway, and the dashed lines and arrows denote a step in an inhibiting pathway. Palmitate decreases SIR3 activity, thereby decreasing SDH activity in hepatocytes and HSCs. Increased succinate accumulation from decreased SDH activity in hepatocytes or HSCs moves out from the cytosol and activates GPR91 in HSCs, resulting in the production of α-SMA, TGF-β1, and collagen type I proteins.

Possible Homo sapiens genes, matched automatically to the figure's text: TIMP1, MAPK3, SUCNR1, SIRT3, SDHB, MAPK1
